Pathway: L-methionine biosynthesis via de novo pathway
Organism: Homo sapiens (Human)

Class: Amino-acid biosynthesis

Sub-pathway: L-methionine from L-homocysteine (BhmT route)
Step 1 of 1: Betaine--homocysteine S-methyltransferase 1, gene BHMT, UniProt Q93088, EC 2.1.1.5
  L-homocysteine + glycine betaine => N,N-dimethylglycine + L-methionine [RHEA:22336] PMID:10529246, PMID:8798461, PMID:9681996
  Cofactors: Zn(2+)
  Location: Cytoplasm, cytosol. Nucleus
  Evidence for the pathway: experimental (PMID:10529246)
Step 1 of 1: S-methylmethionine--homocysteine S-methyltransferase BHMT2, gene BHMT2, UniProt Q9H2M3, EC 2.1.1.10
  S-methyl-L-methionine + L-homocysteine = 2 L-methionine + H(+) [RHEA:26337] PMID:18230605
  Cofactors: Zn(2+)

Sub-pathway: L-methionine from L-homocysteine (MetH route)
Step 1 of 1: Methionine synthase, gene MTR, UniProt Q99707, EC 2.1.1.13
  (6S)-5-methyl-5,6,7,8-tetrahydrofolate + L-homocysteine => (6S)-5,6,7,8-tetrahydrofolate + L-methionine [RHEA:11172] PMID:16769880, PMID:17288554
  Cofactors: methylcob(III)alamin, Zn(2+)
  Location: Cytoplasm
  Function: Catalyzes the transfer of a methyl group from methylcob(III)alamin (MeCbl) to homocysteine, yielding enzyme-bound cob(I)alamin and methionine in the cytosol (PubMed:16769880, PubMed:17288554, PubMed:27771510). MeCbl is an active form of cobalamin (vitamin B12) used as a cofactor for methionine biosynthesis. Cob(I)alamin form is regenerated to MeCbl by a transfer of a methyl group from 5-methyltetrahydrofolate (PubMed:16769880, PubMed:17288554, PubMed:27771510). The processing of cobalamin in the cytosol occurs in a multiprotein complex composed of at least MMACHC, MMADHC, MTRR (methionine synthase reductase) and MTR which may contribute to shuttle safely and efficiently cobalamin towards MTR in order to produce methionine (PubMed:16769880, PubMed:27771510).
  Evidence for the pathway: experimental (PMID:27771510)
